L-phenylalanine degradation in Bordetella avium (strain 197N)

Class: Amino-acid degradation

Sub-pathway: acetoacetate and fumarate from L-phenylalanine
Step 4 of 6: Homogentisate 1,2-dioxygenase, gene hmgA (BAV0528), UniProt Q2KYC8, EC 1.13.11.5
  homogentisate + O2 = 4-maleylacetoacetate + H(+) [RHEA:15449]
  Cofactors: Fe cation
  Function: Involved in the catabolism of homogentisate (2,5-dihydroxyphenylacetate or 2,5-OH-PhAc), a central intermediate in the degradation of phenylalanine and tyrosine. Catalyzes the oxidative ring cleavage of the aromatic ring of homogentisate to yield maleylacetoacetate.
  Evidence for the pathway: by sequence model
